Reaction: beta-L-Arabinoside + H2O = L-arabinose + Alcohol
Not balanced or not checked.
Compounds:
- beta-L-Arabinoside (MNXM10812; keggC:C02761), C5H9O5*, charge 0, SMILES [*]O[C@H]1OC[C@H](O)[C@H](O)[C@H]1O
- H2O (WATER; mnx:WATER), H2O, charge 0, SMILES [H]O[H]
- L-arabinose (MNXM1369602; chebi:17535), C5H10O5, charge 0, SMILES OC1OC[C@H](O)[C@H](O)[C@H]1O
- Alcohol (MNXM730847; seedM:cpd00057), HO*, charge 0, SMILES [*]O[H]

The same reaction in each source database:
- ModelSEED: H2O + beta-L-Arabinoside = Alcohol + L-Arabinose

Names: beta-L-Arabinoside arabinohydrolase; R01760; non-reducing end beta-L-arabinopyranosidase
EC numbers: 3.2.1.88 (non-reducing end beta-L-arabinopyranosidase)
Source identifiers: ModelSEED rxn06035
MetaNetX MNXR147406
